Caption: Anticancer pathway of noscapine targeting ovarian cancer
Paper: Natural Metabolites as Modulators of Sensing and Signaling Mechanisms: Unlocking Anti-Ovarian Cancer Potential. Megha Verma, et al. Biomedicines. 2025 Aug;13(8). PMC12383476, F11
Pathway figure: Natural Metabolites as Modulators of Sensing and Signaling Mechanisms: Unlocking Anti-Ovarian Cancer Potential
